MNXR112813: (S)-limonene,NADH:oxygen oxidoreductase

Reaction: NADH (MNXM10) + (4S)-limonene (MNXM1372148) + H(+) (MNXM1) + O2 (MNXM735438) = (4S)-Limonene-1,2-epoxide (MNXM5545) + NAD(+) (MNXM8) + H2O (WATER)
Mass and charge balanced.
Compounds:
- NADH (MNXM10; chebi:57945), C21H27N7O14P2, charge -2, SMILES NC(=O)C1=CN([C@@H]2O[C@H](COP(=O)([O-])OP(=O)([O-])OC[C@H]3O[C@@H](N4C=NC5=C4N=CN=C5N)[C@H](O)[C@@H]3O)[C@@H](O)[C@H]2O)C=CC1
- (4S)-limonene (MNXM1372148; chebi:15383), C10H16, charge 0, SMILES C=C(C)[C@@H]1CC=C(C)CC1
- H(+) (MNXM1; mnx:PROTON), H, charge 1, SMILES [H+]
- O2 (MNXM735438; chebi:15379), O2, charge 0, SMILES O=O
- (4S)-Limonene-1,2-epoxide (MNXM5545; chebi:82206), C10H16O, charge 0, SMILES C=C(C)[C@H]1CCC2(C)OC2C1
- NAD(+) (MNXM8; chebi:57540), C21H26N7O14P2, charge -1, SMILES NC(=O)C1=CC=C[N+]([C@@H]2O[C@H](COP(=O)([O-])OP(=O)([O-])OC[C@H]3O[C@@H](N4C=NC5=C4N=CN=C5N)[C@H](O)[C@@H]3O)[C@@H](O)[C@H]2O)=C1
- H2O (WATER; mnx:WATER), H2O, charge 0, SMILES [H]O[H]
EC numbers: 1.14.13.107 (limonene 1,2-monooxygenase)

The same reaction in each source database:
- KEGG R09385 ((S)-limonene,NADH:oxygen oxidoreductase): (S)-Limonene + NADH + H+ + Oxygen <=> (4S)-Limonene-1,2-epoxide + NAD+ + H2O
- ModelSEED rxn16222 ((S)-limonene,NADH:oxygen oxidoreductase; R09385): NADH + O2 + H+ + Limonene = H2O + NAD + (4S)-Limonene-1,2-epoxide
